Relations of Homo sapiens ANO6 in Comparative Toxicogenomics Database, through Pathway Commons
Gene-to-gene relations here were derived automatically, often by joining two papers through a shared chemical. They need not mean that one gene acts on the other.

ANO6 has its expression controlled by NOG [PMID 27188386]; TGFB1 [PMID 30165855].
ANO6 has its state changed by AQP7 [PMID 11972053, 32406909]; AQP9 [PMID 11972053, 19341753, 32406909]; AS3MT [PMID 28537708, 32406909]; CTSL [PMID 23968587, 32406909]; GSTO1 [PMID 16930657, 32406909]; PNP [PMID 12928150, 19248796, 32406909]; SLCO1B1 [PMID 16479312, 32406909].
ANO6 is affected by (R,R,R)-alpha-tocopherol [PMID 27886375]; 17beta-estradiol [PMID 30165855]; 2-palmitoylglycerol [PMID 37199045]; 4,4'-sulfonyldiphenol [PMID 34186270]; Arsenic [PMID 25304211]; Bisphenol B [PMID 34186270]; Copper [PMID 24690739]; Enterolactone [PMID 19167446]; FR900359 [PMID 37730182]; acrolein [PMID 32699268]; aflatoxin B1 [PMID 27153756, 30157460]; all-trans-retinoic acid [PMID 21934132]; alpha-pinene [PMID 32699268]; aristolochic acid A [PMID 33212167]; arsenite(3-) [PMID 32406909]; auramine O [PMID 28722353]; benzo[a]pyrene diol epoxide I [PMID 19150397]; bisphenol A [PMID 34186270]; butanal [PMID 26079696]; carbamazepine [PMID 25979313]; cisplatin [PMID 27392435]; copper(II) sulfate [PMID 19549813]; coumestrol [PMID 19167446]; disulfiram [PMID 24690739]; dorsomorphin [PMID 27188386].
ANO6 is affected by doxorubicin [PMID 29803840]; ozone [PMID 27886375, 32699268]; pentanal [PMID 26079696]; phenylmercury acetate [PMID 26272509, 27188386]; valproic acid [PMID 25979313]; volatile organic compound [PMID 32699268].
ANO6 is in a complex with G3BP1.